Reaction: benzosemiquinone (MNXM1107635) + NADPH (MNXM738702) = hydroquinone (MNXM376) + NADP(+) (MNXM5)
Not balanced or not checked.
Compounds:
- benzosemiquinone (MNXM1107635; chebi:17977), C6H5O2, charge 0, SMILES [O]C1=CC=C(O)C=C1
- NADPH (MNXM738702; chebi:57783), C21H26N7O17P3, charge -4, SMILES NC(=O)C1=CN([C@@H]2O[C@H](COP(=O)([O-])OP(=O)([O-])OC[C@H]3O[C@@H](N4C=NC5=C4N=CN=C5N)[C@H](OP(=O)([O-])[O-])[C@@H]3O)[C@@H](O)[C@H]2O)C=CC1
- hydroquinone (MNXM376; chebi:17594), C6H6O2, charge 0, SMILES OC1=CC=C(O)C=C1
- NADP(+) (MNXM5; chebi:58349), C21H25N7O17P3, charge -3, SMILES NC(=O)C1=CC=C[N+]([C@@H]2O[C@H](COP(=O)([O-])OP(=O)([O-])OC[C@H]3O[C@@H](N4C=NC5=C4N=CN=C5N)[C@H](OP(=O)([O-])[O-])[C@@H]3O)[C@@H](O)[C@H]2O)=C1

The same reaction in each source database:
- ModelSEED: NADPH + p-Benzosemiquinone = NADP + Quinol

Names: quinone reductase; DT-diaphorase; NAD(P)H dehydrogenase; NAD(P)H dehydrogenase (quinone); NAD(P)H menadione reductase; NAD(P)H-quinone dehydrogenase; NAD(P)H-quinone oxidoreductase; NAD(P)H2 dehydrogenase (quinone); NAD(P)H: (quinone-acceptor)oxidoreductase; NAD(P)H: menadione oxidoreductase; NAD(P)H:(quinone-acceptor) oxidoreductase; NAD(P)H:quinone oxidoreductase; NADH-menadione reductase; NQO1; NQOR-RXN.c.metaexp.BENZOSEMIQUINONE_HYDROQUINONE_NADP_NADPH; QR1; dehydrogenase, reduced nicotinamide adenine dinucleotide (phosphate, quinone); diaphorase; flavoprotein NAD(P)H-quinone reductase; menadione oxidoreductase; menadione reductase; naphthoquinone reductase; p-benzoquinone reductase; phylloquinone reductase; reduced NAD(P)H dehydrogenase; reduced nicotinamide-adenine dinucleotide (phosphate) dehydrogenase; viologen accepting pyridine nucleotide oxidoreductase; vitamin K reductase; vitamin-K reductase; NQOR-RXN.d.metaexp.BENZOSEMIQUINONE_HYDROQUINONE_NADP_NADPH
EC numbers: 1.6.5.2 (NAD(P)H dehydrogenase (quinone))
Source identifiers: ModelSEED rxn36784, ModelSEED rxn36858
MetaNetX MNXR182024
